Outline of the sterol biosynthetic pathway in yeast and comparison of sterol structure from yeast, plants, and mammals
A Specific Structural Requirement for Ergosterol in Long-chain Fatty Acid Synthesis Mutants Important for Maintaining Raft Domains in Yeast. Marlis Eisenkolb, et al. Mol Biol Cell. 2002 Dec;13(12):4414-4428. PMC138643, Figure 1

Outline of the sterol biosynthetic pathway in yeast and comparison of sterol structure from yeast, plants, and mammals. (A) Overview of the sterol-specific part of the ergosterol biosynthetic pathway. Essential enzymes are underlined. (B) Comparison of the structure of the major sterols from fungi, mammals, and plants. The yeast sterol, ergosterol, differs from the mammalian cholesterol by i) the presence of a methyl group at position 24, ii) an additional double bond at position 22, and iii) an additional double bond at position 7 of the B ring. The plant sterols stigmasterol and sitosterol have an ethyl group at position 24, a B-ring configuration as cholesterol and the presence (stigmasterol) or absence (sitosterol) of a double bond at position 22.

Possible Homo sapiens genes, matched automatically to the figure's text: KCNH6, MSMO1, ERG28, ERG, CUZD1
